Dieldrin
Rodentia, Comparative Toxicogenomics Database, MeSH D004026

Interactions in context:
- Dieldrin binds to and results in increased activity of NR1I3 protein (PMID 16054614)
